Organism: Homo sapiens
Source: Ramilowski location, location

Members (49):
AMOT, ARHGAP17, ARHGEF2, ASH1L, CLDN10, CLDN11, CLDN12, CLDN14, CLDN15, CLDN16, CLDN17, CLDN18, CLDN19, CLDN20, CLDN5, CLDN7, CLDN8, CLDN9, CLMP, CRB3, CXADR, ECT2, EPCAM, F11R, FRMPD2, MAGI1, MAGI3, MARVELD3, MPDZ, MPP7, NHS, NPHP1, NPHP4, OCLN, PALS1, PARD3, PARD3B, PARD6A, PATJ, PLXDC1, POPDC1, RAB13, RIGI, RPGRIP1L, SYMPK, TGFBR1, TJP1, TRAF4, UBN1

Category: tight junction